Most significant module of PPI network of DEPs involved in ECM-receptor interaction, focal adhesion, and PI3K-Akt signaling pathway
TMT-based quantitative proteomics revealed follicle-stimulating hormone (FSH)-related molecular characterizations for potentially prognostic assessment and personalized treatment of FSH-positive non-functional pituitary adenomas. Ya Wang, et al. EPMA J. 2019 Dec;10(4):395-414. PMC6882982, Fig. 6

The most significant module of PPI network of DEPs involved in ECM-receptor interaction, focal adhesion, and PI3K-Akt signaling pathway. The most significant module was obtained from PPI network with 26 nodes, and 204 edges. Red: upregulated DEPs

Possible Homo sapiens genes, matched automatically to the figure's text: COL4A3, COL3A1, LAMA2, COL4A4, LAMC1, COL4A1, ITGA1, LAMA5, LAMB2, COL4A6, ITGA6, AGRN, COL2A1, LAMC2, LAMA3, LAMB1, ITGB4, LAMA1, COL1A2
